EC 4.2.1.11, phosphopyruvate hydratase (SABIO-RK enzyme)
Other names: 2-phospho-D-glycerate hydro-lyase (phosphoenolpyruvate-forming); enolase; 2-phosphoglycerate dehydratase; 14-3-2-protein; nervous-system specific enolase; phosphoenolpyruvate hydratase; 2-phosphoglycerate dehydratase; 2-phosphoglyceric dehydratase; 2-phosphoglycerate enolase; gamma-enolase; 2-phospho-D-glycerate hydro-lyase
Class: Lyases > Carbon-oxygen lyases > Hydro-lyases

Reactions measured:
- 2-Phospho-D-glycerate <-> Phosphoenolpyruvate + H2O
- 3-Dehydroquinate <-> H2O + 3-Dehydroshikimate
- 3-Phospho-D-erythronate <-> H2O + Phosphoenol-4-deoxy-3-tetrulosonate
- H2O + (Z)-3-Fluoro-phosphoenolpyruvate <-> 3-Fluoro-2-phospho-D-glycerate
- 3-Chloro 2-phospholactate <-> Phosphoenolpyruvate + HCl
- 3-Fluoro 2-phospholactate <-> Phosphoenolpyruvate + HF
- H2O + alpha-(Dihydroxyphosphinylmethyl)acrylate <-> 2-Phosphonomethyl-3-hydroxypropanoate
- 3-Phospho-D-glycerate <-> Phosphoenolpyruvate + H2O